GDP-mannose
KEGG compound C00096
Also called: GDP-D-mannose; GDP-alpha-D-mannose

## Properties
  Formula: C16H25N5O16P2
  Exact mass: 605.0772
  Mol weight: 605.34

## Reactions
  GDP-mannose + H2O + 2 NAD+ <=> GDP-D-mannuronate + 2 NADH + 2 H+ (R00880, EC 1.1.1.132)
  GDP-mannose + H2O <=> GMP + D-Mannose 1-phosphate (R00881, EC 3.6.1.21, 3.6.1.-)
  GDP + D-Mannose 1-phosphate <=> Orthophosphate + GDP-mannose (R00883, EC 2.7.7.22)
  GTP + D-Mannose 1-phosphate <=> Diphosphate + GDP-mannose (R00885, EC 2.7.7.13)
  GDP-mannose + Mannan(n) <=> GDP + Mannan(n+1) (R00887, EC 2.4.1.-)
  GDP-mannose <=> GDP-4-dehydro-6-deoxy-D-mannose + H2O (R00888, EC 4.2.1.47)
  GDP-mannose <=> GDP-L-galactose (R00889, EC 5.1.3.18)
  GDP-mannose + 1,4-beta-D-Mannan <=> GDP + 1,4-beta-D-Mannan (R00890, EC 2.4.1.-)
  GDP-mannose + Dolichyl phosphate <=> GDP + Dolichyl phosphate D-mannose (R01009, EC 2.4.1.83)
  GDP-mannose + Heteroglycan <=> GDP + 2-alpha-D-Mannosylheteroglycan (R03768, EC 2.4.1.48)
  GDP-mannose + Heteroglycan <=> GDP + 3-alpha-D-Mannosylheteroglycan (R03769, EC 2.4.1.48)
  GDP-mannose + Glucomannan <=> GDP + Glucomannan longer by one mannose unit (R03829, EC 2.4.1.32)
  GDP-mannose + Phosphomannan <=> GMP + Phosphomannan mannosephosphate (R03924, EC 2.7.8.9)
  GDP-mannose + Queuosine in tRNA(Asp) <=> GDP + O-4''-alpha-D-Mannosylqueuosine in tRNA(Asp) (R04082, EC 2.4.1.110)
  GDP-mannose + N,N'-Diacetylchitobiosyldiphosphodolichol <=> GDP + alpha-D-Mannosylchitobiosyldiphosphodolichol (R04331, EC 2.4.1.-)
  GDP-mannose + N,N'-Diacetylchitobiosyldiphosphodolichol <=> GDP + beta-D-Mannosyldiacetylchitobiosyldiphosphodolichol (R04502, EC 2.4.1.142)
  GDP-mannose + beta-D-Mannosyldiacetylchitobiosyldiphosphodolichol <=> GDP + alpha-D-Mannosyl-beta-D-mannosyl-diacetylchitobiosyldiphosphodolichol (R05002, EC 2.4.1.132)
  GDP-mannose + 3-Phospho-D-glycerate <=> GDP + 2-(alpha-D-Mannosyl)-3-phosphoglycerate (R05768, EC 2.4.1.217)
  GDP-mannose + di-trans,poly-cis-Undecaprenyl phosphate <=> GDP + D-Mannosyl-1-phosphoundecaprenol (R07257, EC 2.4.1.54)
  GDP-mannose <=> GDP-L-gulose (R07672, EC 5.1.3.18)
  GDP-L-galactose + D-Mannose 1-phosphate <=> beta-L-Galactose 1-phosphate + GDP-mannose (R07678, EC 2.7.7.69)
  alpha-L-Rhamnosyl-(1->3)-alpha-D-galactosyl-diphosphoundecaprenol + GDP-mannose <=> alpha-D-Mannosyl-(1->4)-alpha-L-rhamnosyl-(1->3)-alpha-D-galactosyl-diphosphoundecaprenol + GDP (R08858, EC 2.4.1.-)
  GDP-mannose + D-Fructose 6-phosphate <=> GDP + beta-D-Fructofuranosyl-alpha-D-mannopyranoside 6F-phosphate (R08947, EC 2.4.1.246)
  GDP-mannose + D-Glycerate <=> GDP + 2-O-(alpha-D-Mannosyl)-D-glycerate (R09666, EC 2.4.1.269)
  GDP-mannose + 2-O-(alpha-D-Glucopyranosyl)-3-phospho-D-glycerate <=> GDP + 2-O-[2-O-(alpha-D-Mannopyranosyl)-alpha-D-glucopyranosyl]-3-phospho-D-glycerate (R09667, EC 2.4.1.270)
  GDP-mannose + D-Glc-beta-(1->4)-Glc-alpha-1-diphospho-ditrans,octacis-undecaprenol <=> GDP + D-Man-alpha-(1->3)-D-Glc-beta-(1->4)-D-Glc-alpha-1-diphospho-ditrans,octacis-undecaprenol (R09733, EC 2.4.1.252)
  GDP-mannose + D-GlcA-beta-(1->2)-D-Man-alpha-(1->3)-D-Glc-beta-(1->4)-D-Glc-alpha-1-diphospho-ditrans,octacis-undecaprenol <=> GDP + D-Man-beta-(1->4)-GlcA-beta-(1->2)-D-Man-alpha-(1->3)-D-Glc-beta-(1->4)-D-Glc-alpha-1-diphospho-ditrans,octacis-undecaprenol (R09734, EC 2.4.1.251)
  GDP-mannose + 1-Phosphatidyl-D-myo-inositol <=> GDP + 2-O-(alpha-D-Mannosyl)-1-phosphatidyl-1D-myo-inositol (R11702, EC 2.4.1.345)
  GDP-mannose + 2-O-(alpha-D-Mannosyl)-1-phosphatidyl-1D-myo-inositol <=> GDP + 2,6-Di-O-alpha-D-mannosyl-1-phosphatidyl-1D-myo-inositol (R11703, EC 2.4.1.346)
  GDP-mannose + 2-O-(6-O-Acyl-alpha-D-mannosyl)-1-phosphatidyl-1D-myo-inositol <=> GDP + 2-O-(6-O-Acyl-alpha-D-mannosyl)-6-O-alpha-D-mannosyl-1-phosphatidyl-1D-myo-inositol (R11704, EC 2.4.1.346)
  GDP-mannose + N-Acetyl-D-glucosaminyldiphosphoundecaprenol <=> GDP + alpha-D-Mannosyl-(1->3)-N-acetyl-alpha-D-glucosaminyl-diphospho-ditrans,octacis-undecaprenol (R11937, EC 2.4.1.348)
  2 GDP-mannose + alpha-D-Mannosyl-(1->3)-N-acetyl-alpha-D-glucosaminyl-diphospho-ditrans,octacis-undecaprenol <=> 2 GDP + alpha-D-Mannosyl-(1->3)-alpha-D-mannosyl-(1->3)-alpha-D-mannosyl-(1->3)-N-acetyl-alpha-D-glucosaminyl-diphospho-ditrans,octacis-undecaprenol (R11938, EC 2.4.1.349)
  2 GDP-mannose + Bis(myo-inositol) 1,3'-phosphate <=> 2 GDP + 2-O-(beta-D-Mannosyl-(1->2)-beta-D-mannosyl)-bis(myo-inositol) 1,3'-phosphate (R12338, EC 2.4.1.361)
  GDP-mannose + Bis(myo-inositol) 1,3'-phosphate <=> GDP + 2-O-(beta-D-Mannosyl)-bis(myo-inositol) 1,3'-phosphate (R12339, EC 2.4.1.361)
  GDP-mannose + 2-O-(beta-D-Mannosyl)-bis(myo-inositol) 1,3'-phosphate <=> GDP + 2-O-(beta-D-Mannosyl-(1->2)-beta-D-mannosyl)-bis(myo-inositol) 1,3'-phosphate (R12340, EC 2.4.1.361)
  GDP-mannose + Very-long-chain inositol phospho-(2'R)-2'-hydroxyphytoceramide <=> Very-long-chain mannosylinositol phospho-(2'R)-2'-hydroxyphytoceramide + GDP (R12472, EC 2.4.1.370)
  2 GDP-mannose + [alpha-D-Man-(1->3)-alpha-D-Man-(1->3)-alpha-D-Man-(1->2)-alpha-D-Man-(1->2)]n-alpha-D-Man-(1->3)-alpha-D-Man-(1->3)-alpha-D-Man-(1->3)-alpha-D-GlcNAc-diphospho-ditrans,octacis-undecaprenol <=> 2 GDP + alpha-D-Man-(1->2)-alpha-D-Man-(1->2)-[alpha-D-Man-(1->3)-alpha-D-Man-(1->3)-alpha-D-Man-(1->2)-alpha-D-Man-(1->2)]n-alpha-D-Man-(1->3)-alpha-D-Man-(1->3)-alpha-D-Man-(1->3)-alpha-D-GlcNAc-diphospho-ditrans,octacis-undecaprenol (R12525, EC 2.4.1.371)
  2 GDP-mannose + alpha-D-Man-(1->2)-alpha-D-Man-(1->2)-[alpha-D-Man-(1->3)-alpha-D-Man-(1->3)-alpha-D-Man-(1->2)-alpha-D-Man-(1->2)]n-alpha-D-Man-(1->3)-alpha-D-Man-(1->3)-alpha-D-Man-(1->3)-alpha-D-GlcNAc-diphospho-ditrans,octacis-undecaprenol <=> 2 GDP + [alpha-D-Man-(1->3)-alpha-D-Man-(1->3)-alpha-D-Man-(1->2)-alpha-D-Man-(1->2)]n-alpha-D-Man-(1->3)-alpha-D-Man-(1->3)-alpha-D-Man-(1->3)-alpha-D-GlcNAc-diphospho-ditrans,octacis-undecaprenol (R12526, EC 2.4.1.371)
  GDP-mannose + 1,2-beta-Oligomannan(n) <=> GDP + 1,2-beta-Oligomannan(n+1) (R12529, EC 2.4.1.374)
  GDP-glucose + D-Mannose 1-phosphate <=> D-Glucose 1-phosphate + GDP-mannose (R12607, EC 2.7.7.69)

## Pathways
  Fructose and mannose metabolism (map00051)
  Ascorbate and aldarate metabolism (map00053)
  N-Glycan biosynthesis (map00510)
  Amino sugar and nucleotide sugar metabolism (map00520)
  O-Antigen nucleotide sugar biosynthesis (map00541)
  Metabolic pathways (map01100)
  Biosynthesis of secondary metabolites (map01110)
  Biosynthesis of cofactors (map01240)
  Biosynthesis of nucleotide sugars (map01250)

## Modules
  Ascorbate biosynthesis, plants, fructose-6P => ascorbate (M00114)
  GDP-Man biosynthesis, Fru-6P => GDP-Man (M01000)
  GDP-D-Rha4N biosynthesis, Fru-6P => GDP-D-Rha4N (M01006)
  GDP-Man biosynthesis, Man => GDP-Man (M01015)
  GDP-L-Fuc biosynthesis, GDP-Man => GDP-L-Fuc (M01016)
  GDP-L-Col biosynthesis, GDP-Man => GDP-L-Col (M01017)
  GDP-D-Rha biosynthesis, GDP-Man => GDP-D-Rha (M01018)
  GDP-6-deoxy-Tal biosynthesis, GDP-Man => GDP-6-deoxy-Tal (M01019)
  GDP-D-Rha4NAc biosynthesis, GDP-Man => GDP-D-Rha4N => GDP-D-Rha4NAc (M01020)
  GDP-D-Rha4NFormyl biosynthesis, GDP-Man => GDP-D-Rha4N => GDP-D-Rha4NFormyl (M01034)

## Classification
  Nucleotide sugars [br08020.html] > Monosaccharides vs nucleotides

## Comment
  Same as: G10614

## Cross-references
  CAS: 3123-67-9
  PubChem: 3396
  ChEBI: 15820
  KNApSAcK: C00007246
  PDB-CCD: GDD[PDBj]
  J-GLOBAL: J247.698C
